2-deoxy-D-ribose 1-phosphate degradation in Streptococcus thermophilus (strain CNRZ 1066)

Class: Carbohydrate degradation

Sub-pathway: D-glyceraldehyde 3-phosphate and acetaldehyde from 2-deoxy-alpha-D-ribose 1-phosphate
Step 1 of 2: Phosphopentomutase, gene deoB (str1120), UniProt Q5LZM6, EC 5.4.2.7
  2-deoxy-alpha-D-ribose 1-phosphate = 2-deoxy-D-ribose 5-phosphate [RHEA:27658]
  alpha-D-ribose 1-phosphate = D-ribose 5-phosphate [RHEA:18793]
  Cofactors: Mn(2+)
  Location: Cytoplasm
  Function: Isomerase that catalyzes the conversion of deoxy-ribose 1-phosphate (dRib-1-P) and ribose 1-phosphate (Rib-1-P) to deoxy-ribose 5-phosphate (dRib-5-P) and ribose 5-phosphate (Rib-5-P), respectively.
  Evidence for the pathway: by sequence model
